CDH4: pathway-derived functional interactions
Reactome functional interaction network. Organism: Homo sapiens.

- CDH4 is acted on by [catalysis, same complex, shared input] CTNNB1.
- CDH4 is functionally linked, without direction, to [same complex, shared input] ACTA1, ACTA2, ACTB, ACTBL2, ACTC1, ACTG1, ACTG2, CTNNA1, CTNNA2, CTNND1, JUP.
- CDH4 is functionally linked, without direction, to [same complex] CTNNA3, CTNNAL1.
- CDH4 is functionally linked, without direction, to [shared input] CDH1, CDH10, CDH11, CDH12, CDH13, CDH15, CDH16, CDH17, CDH18, CDH19, CDH20, CDH22, CDH23, CDH24, CDH3, CDH5, CDH6, CDH7, CDH8, CDH9, CDHR1, CDHR2, CELSR1, CELSR2, CELSR3, DCHS1, FAT1, FAT2, PCDH1, PCDH10, PCDH11X, PCDH11Y, PCDH12, PCDH15, PCDH20, PCDH7, PCDH8, PCDH9, PCDHA1, PCDHA10, PCDHA11, PCDHA12, PCDHA13, PCDHA2, PCDHA3, PCDHA4, PCDHA5, PCDHA6, PCDHA7, PCDHA8, PCDHA9, PCDHAC1, PCDHAC2, PCDHB1, PCDHB10, PCDHB11, PCDHB12, PCDHB13, PCDHB14, PCDHB15, PCDHB16, PCDHB2, PCDHB3, PCDHB4, PCDHB5, PCDHB6, PCDHB7, PCDHB8, PCDHGA1, PCDHGA10, PCDHGA11, PCDHGA12, PCDHGA2, PCDHGA3, PCDHGA5, PCDHGA6, PCDHGA7, PCDHGA8, PCDHGB1, PCDHGB2, PCDHGB4, PCDHGB6, PCDHGB7, PCDHGC3, PCDHGC4, PCDHGC5.